NUP42: pathway-derived functional interactions
Reactome functional interaction network. Organism: Homo sapiens.

NUP42 acts on [activation, catalysis, same complex, shared input] KPNB1, RAN.
NUP42 acts on [activation, catalysis] KPNA1.
NUP42 acts on [activation, same complex, shared input] ALYREF, CASC3, EIF4A3, MAGOH, MAGOHB, NCBP1, NCBP2, NXF1, NXF2, NXT1, POLDIP3, RBM8A, RNPS1, SRRM1, UPF3B, XPO1.
NUP42 acts on [activation, shared input] CDC40, CHTOP, DHX38, SARNP, SLU7, SRSF1, SRSF11, SRSF2, SRSF3, SRSF4, SRSF5, SRSF6, SRSF7, SRSF9, THOC1, THOC2, THOC3, THOC5, THOC6, THOC7, U2AF1, U2AF1L4, U2AF2, ZC3H11A.
NUP42 acts on [activation] CPSF1, CPSF2, CPSF3, CPSF4, DDX20, EIF4E, FIP1L1, GEMIN2, GEMIN4, GEMIN5, GEMIN6, GEMIN7, GEMIN8, PHAX, SLBP, SMN1, SNRPB, SNRPD1, SNRPD2, SNRPD3, SNRPE, SNRPF, SNRPG, SNUPN, SYMPK, WDR33.
NUP42 acts on [catalysis, same complex, shared input] RANBP2.
NUP42 acts on [catalysis, same complex] UBE2I.
NUP42 acts on [catalysis, same reaction] KPNA2.
NUP42 acts on [catalysis] AGO2, AURKB, BIRC5, CDCA8, GCK, GCKR, HDAC4, HIKESHI, HNRNPC, HSPA1B, INCENP, IPO8, KPNA3, KPNA4, KPNA5, KPNA7, MDM2, PML, SP100, SUMO1, SUMO2, SUMO3, TOP2A, XPOT.
NUP42 inhibits (-) [inhibition] IRF3, IRF7.
NUP42 is acted on by [catalysis] CCNB1, CCNB2, CDK1, NEK6, NEK9.
NUP42 is functionally linked, without direction, to [same complex, shared input] AAAS, BANF1, HMGA1, NDC1, NPM1, NUP107, NUP133, NUP153, NUP155, NUP160, NUP188, NUP205, NUP210, NUP214, NUP35, NUP37, NUP43, NUP50, NUP54, NUP58, NUP62, NUP85, NUP88, NUP93, NUP98, POM121, POM121C, PSIP1, RAE1, SEC13, SEH1L, TPR.
NUP42 is functionally linked, without direction, to [same complex] RANGAP1.
NUP42 is functionally linked, without direction, to [same reaction] GLE1, PIAS3.
NUP42 is functionally linked, without direction, to [shared input] DYNC1H1, DYNC1I1, DYNC1I2, DYNC1LI1, DYNC1LI2, DYNLL1, DYNLL2.
NUP42 is inhibited by (-) [inhibition] ISG15.